Atp2b4 (MGI:MGI:88111)
GO-CAM causal activity model. Organism: Mus musculus.

Annotated activities:
- Atp2b4 acts causally upstream of or within calcium ion transport [author statement supported by traceable reference: PMID 12660151]
Other statements:
- Atp2b4 (located in plasma membrane) [author statement supported by traceable reference: PMID 12660151]